Organism: Alcaligenaceae
Source: RegPrecise 3
Regulator type: Transcription factor
Regulation mode: repressor
Genomes: Bordetella bronchiseptica RB50 (11 genes); Bordetella petrii DSM 12804 (11 genes); Bordetella avium 197N (12 genes)
Most common sites: TACTGTTTATTTATACAGCA, TTCTGTATAAATATACAGTA, CGCTGTATATCCATACAGTC, TACTGTATATTTATACAGTG, CACTGGATTTTTATCCAGTA, TACTGCGTTTTTGTACAGTA

Regulated gene orthologs, most conserved first:
- uvrA (Excinuclease ABC subunit A): 3 of 3 genomes (BB4032, Bpet0873, BAV2808)
- pabB (Para-aminobenzoate synthase, aminase component (EC 2.6.1.85)): 3 of 3 genomes (BB4033, Bpet0872, BAV2809)
- pabC (Aminodeoxychorismate lyase (EC 4.1.3.38)): 3 of 3 genomes (BB4034, Bpet0871, BAV2810)
- uvrD (ATP-dependent DNA helicase II): 3 of 3 genomes (BB1810, Bpet3400, BAV2545)
- lexA (SOS-response repressor and protease LexA (EC 3.4.21.88)): 3 of 3 genomes (BB2271, Bpet2782, BAV1503)
- imuA (Predicted RecA/RadA recombinase): 3 of 3 genomes (BB3086, Bpet2611, BAV2027)
- imuB (DNA polymerase-like protein PA0670): 3 of 3 genomes (BB3087, Bpet2612, BAV2028)
- dnaE2 (DNA polymerase III alpha subunit (EC 2.7.7.7)): 3 of 3 genomes (BB3088, Bpet2613, BAV2029)
- recA (Recombinase A): 3 of 3 genomes (BB2076, Bpet2056, BAV2309)
- recX (Regulatory protein RecX): 3 of 3 genomes (BB2077, Bpet2057, BAV2308)
- PF4055 (DNA repair photolyase): 3 of 3 genomes (BB3446, Bpet1911, BAV1370)
- dinB (DNA polymerase IV (EC 2.7.7.7)): 1 of 3 genomes (BAV2034)

Regulog: LexA - Alcaligenaceae
Biological process: SOS response
Effector: DNA damage
Regulator family: LexA
